Ozone (part 4 of 32)
Mus musculus, Comparative Toxicogenomics Database, MeSH D010126

- [Air Pollutants results in increased abundance of [Ozone co-treated with Soot]] which results in increased expression of BRI3BP mRNA (PMID 34911549)
- [Air Pollutants results in increased abundance of [Ozone co-treated with Soot]] which results in increased expression of BRIP1 mRNA (PMID 34911549)
- [Air Pollutants results in increased abundance of Ozone] which results in increased expression of BRIP1 mRNA (PMID 34911549)
- TTPA protein affects the reaction [Ozone results in increased expression of BRWD3 mRNA] (PMID 19555225)
- [Air Pollutants results in increased abundance of Ozone] which results in increased expression of BST1 mRNA (PMID 34911549)
- [Air Pollutants results in increased abundance of Ozone] which results in decreased expression of BST2 mRNA (PMID 34911549)
- [Air Pollutants results in increased abundance of [Ozone co-treated with Soot]] which results in decreased expression of BTBD3 mRNA (PMID 34911549)
- [Air Pollutants results in increased abundance of [Ozone co-treated with Soot]] which results in decreased expression of BTBD6 mRNA (PMID 34911549)
- [Air Pollutants results in increased abundance of Ozone] which results in increased expression of BTC mRNA (PMID 34911549)
- [Air Pollutants results in increased abundance of [Ozone co-treated with Soot]] which results in increased expression of BTF3L4 mRNA (PMID 34911549)
- [Air Pollutants results in increased abundance of Ozone] which results in increased expression of BTF3L4 mRNA (PMID 34911549)
- [Air Pollutants results in increased abundance of Ozone] which results in decreased expression of BTG2 mRNA (PMID 34911549)
- [Air Pollutants results in increased abundance of [Ozone co-treated with Soot]] which results in decreased expression of BTK mRNA (PMID 34911549)
- [Air Pollutants results in increased abundance of [Ozone co-treated with Soot]] which results in decreased expression of BTLA mRNA (PMID 34911549)
- [Air Pollutants results in increased abundance of [Ozone co-treated with Soot]] which results in increased expression of BUB1 mRNA (PMID 34911549)
- [Air Pollutants results in increased abundance of Ozone] which results in increased expression of BUB1 mRNA (PMID 27106289, 34911549)
- TTPA protein affects the reaction [Ozone results in increased expression of BUB1 mRNA] (PMID 19555225)
- [Air Pollutants results in increased abundance of [Ozone co-treated with Soot]] which results in increased expression of BUB1B mRNA (PMID 34911549)
- [Air Pollutants results in increased abundance of Ozone] which results in increased expression of BUB1B mRNA (PMID 27106289, 34911549)
- [NOTCH3 gene mutant form affects the susceptibility to Ozone] which affects the expression of BUB1B mRNA (PMID 25658374)
- [Air Pollutants results in increased abundance of [Ozone co-treated with Soot]] which results in increased expression of BUD31 mRNA (PMID 34911549)
- [Air Pollutants results in increased abundance of [Ozone co-treated with Soot]] which results in increased expression of BZW2 mRNA (PMID 34911549)
- [Air Pollutants results in increased abundance of [Ozone co-treated with Soot]] which results in increased expression of C1QBP mRNA (PMID 34911549)
- [Air Pollutants results in increased abundance of [Ozone co-treated with Soot]] which results in decreased expression of C1QTNF2 mRNA (PMID 34911549)
- [Air Pollutants results in increased abundance of Ozone] which results in decreased expression of C1QTNF2 mRNA (PMID 34911549)
- [Air Pollutants results in increased abundance of Ozone] which results in decreased expression of C1QTNF3 mRNA (PMID 27106289)
- [Air Pollutants results in increased abundance of [Ozone co-treated with Soot]] which results in increased expression of C1QTNF6 mRNA (PMID 34911549)
- [Air Pollutants results in increased abundance of Ozone] which results in increased expression of C1QTNF6 mRNA (PMID 34911549)
- [Air Pollutants results in increased abundance of [Ozone co-treated with Soot]] which results in decreased expression of C1QTNF7 mRNA (PMID 34911549)
- [Air Pollutants results in increased abundance of [Ozone co-treated with Soot]] which results in increased expression of C1RL mRNA (PMID 34911549)
- [Air Pollutants results in increased abundance of [Ozone co-treated with Soot]] which results in decreased expression of C1S1 mRNA (PMID 34911549)
- [Air Pollutants results in increased abundance of [Ozone co-treated with Soot]] which results in decreased expression of C2 mRNA (PMID 34911549)
- [Air Pollutants results in increased abundance of Ozone] which results in decreased expression of C2 mRNA (PMID 34911549)
- [Air Pollutants results in increased abundance of Ozone] which results in decreased expression of C2CD4B mRNA (PMID 34911549)
- [Air Pollutants results in increased abundance of [Ozone co-treated with Soot]] which results in decreased expression of C3 mRNA (PMID 34911549)
- C3 protein affects the susceptibility to [Ozone co-treated with Methacholine Chloride] (PMID 14701711)
- cobra venom factor inhibits the reaction [Ozone results in increased expression of C3 protein] (PMID 14701711)
- [Air Pollutants results in increased abundance of Ozone] which results in increased expression of C4BP mRNA (PMID 27106289)
- [Air Pollutants results in increased abundance of Ozone] which results in decreased expression of C4BP-PS1 mRNA (PMID 27106289)
- [Air Pollutants results in increased abundance of [Ozone co-treated with Soot]] which results in decreased expression of C5AR1 mRNA (PMID 34911549)
- [Air Pollutants results in increased abundance of [Ozone co-treated with Soot]] which results in decreased expression of C6 mRNA (PMID 34911549)
- [Air Pollutants results in increased abundance of [Ozone co-treated with Soot]] which results in decreased expression of C7 mRNA (PMID 34911549)
- [Air Pollutants results in increased abundance of [Ozone co-treated with Soot]] which results in increased expression of CABCOCO1 mRNA (PMID 34911549)
- [Air Pollutants results in increased abundance of [Ozone co-treated with Soot]] which results in decreased expression of CABLES1 mRNA (PMID 34911549)
- [Air Pollutants results in increased abundance of Ozone] which results in decreased expression of CABP1 mRNA (PMID 34911549)
- [Air Pollutants results in increased abundance of [Ozone co-treated with Soot]] which results in decreased expression of CACNA1A mRNA (PMID 34911549)
- [Air Pollutants results in increased abundance of Ozone] which results in decreased expression of CACNA1B mRNA (PMID 34911549)
- [Air Pollutants results in increased abundance of [Ozone co-treated with Soot]] which results in decreased expression of CACNA1E mRNA (PMID 34911549)
- [Air Pollutants results in increased abundance of [Ozone co-treated with Soot]] which results in decreased expression of CACNA1G mRNA (PMID 34911549)
- [Air Pollutants results in increased abundance of Ozone] which results in decreased expression of CADM2 mRNA (PMID 27106289)
- [Air Pollutants results in increased abundance of Ozone] which results in decreased expression of CADM3 mRNA (PMID 34911549)
- [Air Pollutants results in increased abundance of [Ozone co-treated with Soot]] which results in increased expression of CAGE1 mRNA (PMID 34911549)
- [Air Pollutants results in increased abundance of Ozone] which results in increased expression of CAGE1 mRNA (PMID 34911549)
- [Air Pollutants results in increased abundance of Ozone] which results in increased expression of CALB2 mRNA (PMID 27106289)
- [Air Pollutants results in increased abundance of [Ozone co-treated with Soot]] which results in increased expression of CALCA mRNA (PMID 34911549)
- [Air Pollutants results in increased abundance of Ozone] which results in increased expression of CALCA mRNA (PMID 34911549)
- Melatonin inhibits the reaction [Ozone promotes the reaction [Ovalbumin results in increased expression of CALCA protein]] (PMID 34146326)
- Ozone promotes the reaction [Ovalbumin results in increased expression of CALCA protein] (PMID 34146326)
- TTPA protein affects the reaction [Ozone results in increased expression of CALCA mRNA] (PMID 19555225)
- [Air Pollutants results in increased abundance of [Ozone co-treated with Soot]] which results in increased expression of CALCOCO2 mRNA (PMID 34911549)
- [Air Pollutants results in increased abundance of [Ozone co-treated with Soot]] which results in decreased expression of CALHM2 mRNA (PMID 34911549)
- [Air Pollutants results in increased abundance of Ozone] which results in decreased expression of CALHM2 mRNA (PMID 34911549)
- [Air Pollutants results in increased abundance of [Ozone co-treated with Soot]] which results in decreased expression of CALML3 mRNA (PMID 34911549)
- [Air Pollutants results in increased abundance of Ozone] which results in decreased expression of CALML3 mRNA (PMID 34911549)
- [Air Pollutants results in increased abundance of Ozone] which results in decreased expression of CALML4 mRNA (PMID 34911549)
- [Air Pollutants results in increased abundance of [Ozone co-treated with Soot]] which results in decreased expression of CAMK2N1 mRNA (PMID 34911549)
- [Air Pollutants results in increased abundance of Ozone] which results in decreased expression of CAMK2N1 mRNA (PMID 34911549)
- [Air Pollutants results in increased abundance of Ozone] which results in increased expression of CAMSAP3 mRNA (PMID 34911549)
- [Air Pollutants results in increased abundance of [Ozone co-treated with Soot]] which results in decreased expression of CAP2 mRNA (PMID 34911549)
- [Air Pollutants results in increased abundance of [Ozone co-treated with Soot]] which results in decreased expression of CAPN3 mRNA (PMID 34911549)
- [Air Pollutants results in increased abundance of [Ozone co-treated with Soot]] which results in increased expression of CAPN6 mRNA (PMID 34911549)
- [Air Pollutants results in increased abundance of Ozone] which results in increased expression of CAPN6 mRNA (PMID 27106289, 34911549)
- [Air Pollutants results in increased abundance of Ozone] which results in increased expression of CAPRIN1 mRNA (PMID 34911549)
- [Air Pollutants results in increased abundance of [Ozone co-treated with Soot]] which results in increased expression of CAPS2 mRNA (PMID 34911549)
- [Air Pollutants results in increased abundance of [Ozone co-treated with Soot]] which results in increased expression of CAPSL mRNA (PMID 34911549)
- [Air Pollutants results in increased abundance of Ozone] which results in increased expression of CAPZA1 mRNA (PMID 34911549)
- [Air Pollutants results in increased abundance of Ozone] which results in increased expression of CAR12 mRNA (PMID 27106289)
- [Air Pollutants results in increased abundance of [Ozone co-treated with Soot]] which results in increased expression of CAR13 mRNA (PMID 34911549)
- [Air Pollutants results in increased abundance of Ozone] which results in increased expression of CAR13 mRNA (PMID 34911549)
- [Air Pollutants results in increased abundance of [Ozone co-treated with Soot]] which results in decreased expression of CAR14 mRNA (PMID 34911549)
- [Air Pollutants results in increased abundance of Ozone] which results in decreased expression of CAR14 mRNA (PMID 27106289)
- [Air Pollutants results in increased abundance of Ozone] which results in decreased expression of CAR15 mRNA (PMID 34911549)
- [Air Pollutants results in increased abundance of Ozone] which results in decreased expression of CAR3 mRNA (PMID 24381131)
- [Air Pollutants results in increased abundance of [Ozone co-treated with Soot]] which results in decreased expression of CARD10 mRNA (PMID 34911549)
- [Air Pollutants results in increased abundance of [Ozone co-treated with Soot]] which results in decreased expression of CARD11 mRNA (PMID 34911549)
- [Air Pollutants results in increased abundance of Ozone] which results in increased expression of CARD11 mRNA (PMID 34911549)
- [Air Pollutants results in increased abundance of [Ozone co-treated with Soot]] which results in decreased expression of CARD6 mRNA (PMID 34911549)
- [Air Pollutants results in increased abundance of [Ozone co-treated with Soot]] which results in increased expression of CARS1 mRNA (PMID 34911549)
- [Air Pollutants results in increased abundance of [Ozone co-treated with Soot]] which results in decreased expression of CASKIN2 mRNA (PMID 34911549)
- [Air Pollutants results in increased abundance of [Ozone co-treated with Soot]] which results in decreased expression of CASP1 mRNA (PMID 34911549)
- [Air Pollutants results in increased abundance of Ozone] which results in increased cleavage of CASP1 protein (PMID 26731380)
- Glyburide inhibits the reaction [Ozone results in increased cleavage of CASP1 protein] (PMID 32167222)
- [Air Pollutants results in increased abundance of Ozone] which results in increased expression of CASP3 protein (PMID 26731380)
- sodium bisulfide inhibits the reaction [[Air Pollutants results in increased abundance of Ozone] which results in increased expression of CASP3 protein] (PMID 26731380)
- [Vehicle Emissions results in increased abundance of Ozone] which results in increased expression of CASP3 mRNA (PMID 21355040)
- [Vehicle Emissions results in increased abundance of Ozone] which results in increased expression of CASP3 protein (PMID 21355040)
- [Air Pollutants results in increased abundance of Ozone] which results in increased expression of CASP7 mRNA (PMID 34911549)
- [Air Pollutants results in increased abundance of [Ozone co-treated with Soot]] which results in decreased expression of CASQ1 mRNA (PMID 34911549)
- [Air Pollutants results in increased abundance of Ozone] which results in decreased expression of CASQ2 mRNA (PMID 34911549)
- [Air Pollutants results in increased abundance of [Ozone co-treated with Soot]] which results in decreased expression of CAT mRNA (PMID 34911549)
- [SFTPA2 protein co-treated with Ozone] results in decreased expression of CAT mRNA (PMID 29202868)
- [Air Pollutants results in increased abundance of Ozone] which results in increased expression of CATSPER4 mRNA (PMID 27106289)
- [Air Pollutants results in increased abundance of [Ozone co-treated with Soot]] which results in decreased expression of CAV1 mRNA (PMID 34911549)
- TNF protein affects the reaction [Ozone results in decreased expression of CAV1 protein] (PMID 18207479)
- [Air Pollutants results in increased abundance of [Ozone co-treated with Soot]] which results in decreased expression of CAVIN2 mRNA (PMID 34911549)
- [Air Pollutants results in increased abundance of Ozone] which results in decreased expression of CAVIN2 mRNA (PMID 34911549)
- [Air Pollutants results in increased abundance of [Ozone co-treated with Soot]] which results in increased expression of CBARP mRNA (PMID 34911549)
- [Air Pollutants results in increased abundance of [Ozone co-treated with Soot]] which results in decreased expression of CBFA2T3 mRNA (PMID 34911549)
- [Air Pollutants results in increased abundance of [Ozone co-treated with Soot]] which results in increased expression of CBLC mRNA (PMID 34911549)
- [Air Pollutants results in increased abundance of [Ozone co-treated with Soot]] which results in decreased expression of CBR2 mRNA (PMID 34911549)
- [Air Pollutants results in increased abundance of Ozone] which results in decreased expression of CBR2 mRNA (PMID 34911549)
- [Air Pollutants results in increased abundance of [Ozone co-treated with Soot]] which results in increased expression of CBR3 mRNA (PMID 34911549)
- [Air Pollutants results in increased abundance of Ozone] which results in increased expression of CBR3 mRNA (PMID 34911549)
- [Air Pollutants results in increased abundance of [Ozone co-treated with Soot]] which results in increased expression of CBR4 mRNA (PMID 34911549)
- [Air Pollutants results in increased abundance of Ozone] which results in decreased expression of CBS mRNA (PMID 25010831)
- [Air Pollutants results in increased abundance of Ozone] which results in decreased expression of CBS protein (PMID 25010831)
- sodium bisulfide inhibits the reaction [[Air Pollutants results in increased abundance of Ozone] which results in decreased expression of CBS mRNA] (PMID 25010831)
- sodium bisulfide inhibits the reaction [[Air Pollutants results in increased abundance of Ozone] which results in decreased expression of CBS protein] (PMID 25010831)
- [Air Pollutants results in increased abundance of [Ozone co-treated with Soot]] which results in increased expression of CBX5 mRNA (PMID 34911549)
- [Air Pollutants results in increased abundance of [Ozone co-treated with Soot]] which results in decreased expression of CBX7 mRNA (PMID 34911549)
- [Air Pollutants results in increased abundance of Ozone] which results in decreased expression of CBX7 mRNA (PMID 27106289, 34911549)
- [Air Pollutants results in increased abundance of [Ozone co-treated with Soot]] which results in increased expression of CBY1 mRNA (PMID 34911549)
- [Air Pollutants results in increased abundance of Ozone] which results in increased expression of CBY1 mRNA (PMID 34911549)
- [Air Pollutants results in increased abundance of Ozone] which results in decreased expression of CC2D2A mRNA (PMID 27106289)
- [Air Pollutants results in increased abundance of [Ozone co-treated with Soot]] which results in increased expression of CCDC103 mRNA (PMID 34911549)
- [Air Pollutants results in increased abundance of [Ozone co-treated with Soot]] which results in increased expression of CCDC122 mRNA (PMID 34911549)
- [Air Pollutants results in increased abundance of Ozone] which results in decreased expression of CCDC150 mRNA (PMID 27106289)
- [Air Pollutants results in increased abundance of [Ozone co-treated with Soot]] which results in increased expression of CCDC158 mRNA (PMID 34911549)
- [Air Pollutants results in increased abundance of Ozone] which results in increased expression of CCDC158 mRNA (PMID 34911549)
- [Air Pollutants results in increased abundance of [Ozone co-treated with Soot]] which results in increased expression of CCDC18 mRNA (PMID 34911549)
- [Air Pollutants results in increased abundance of Ozone] which results in increased expression of CCDC18 mRNA (PMID 34911549)
- [Air Pollutants results in increased abundance of [Ozone co-treated with Soot]] which results in decreased expression of CCDC184 mRNA (PMID 34911549)
- [Air Pollutants results in increased abundance of Ozone] which results in decreased expression of CCDC184 mRNA (PMID 34911549)
- [Air Pollutants results in increased abundance of [Ozone co-treated with Soot]] which results in increased expression of CCDC25 mRNA (PMID 34911549)
- [Air Pollutants results in increased abundance of Ozone] which results in decreased expression of CCDC28B mRNA (PMID 34911549)
- [Air Pollutants results in increased abundance of Ozone] which results in decreased expression of CCDC30 mRNA (PMID 34911549)
- [Air Pollutants results in increased abundance of [Ozone co-treated with Soot]] which results in increased expression of CCDC34 mRNA (PMID 34911549)
- [Air Pollutants results in increased abundance of Ozone] which results in increased expression of CCDC34 mRNA (PMID 34911549)
- [Air Pollutants results in increased abundance of [Ozone co-treated with Soot]] which results in increased expression of CCDC39 mRNA (PMID 34911549)
- [Air Pollutants results in increased abundance of [Ozone co-treated with Soot]] which results in decreased expression of CCDC42 mRNA (PMID 34911549)
- [Air Pollutants results in increased abundance of Ozone] which results in decreased expression of CCDC42 mRNA (PMID 34911549)
- [Air Pollutants results in increased abundance of [Ozone co-treated with Soot]] which results in increased expression of CCDC57 mRNA (PMID 34911549)
- [Air Pollutants results in increased abundance of [Ozone co-treated with Soot]] which results in increased expression of CCDC61 mRNA (PMID 34911549)
- [Air Pollutants results in increased abundance of [Ozone co-treated with Soot]] which results in increased expression of CCDC65 mRNA (PMID 34911549)
- [Air Pollutants results in increased abundance of [Ozone co-treated with Soot]] which results in increased expression of CCDC77 mRNA (PMID 34911549)
- [Air Pollutants results in increased abundance of [Ozone co-treated with Soot]] which results in increased expression of CCDC78 mRNA (PMID 34911549)
- [Air Pollutants results in increased abundance of [Ozone co-treated with Soot]] which results in decreased expression of CCDC85A mRNA (PMID 34911549)
- [Air Pollutants results in increased abundance of Ozone] which results in decreased expression of CCDC85A mRNA (PMID 27106289, 34911549)
- [Air Pollutants results in increased abundance of Ozone] which results in decreased expression of CCDC85B mRNA (PMID 34911549)
- [Air Pollutants results in increased abundance of [Ozone co-treated with Soot]] which results in increased expression of CCDC86 mRNA (PMID 34911549)
- [Air Pollutants results in increased abundance of Ozone] which results in increased expression of CCDC86 mRNA (PMID 34911549)
- [Air Pollutants results in increased abundance of [Ozone co-treated with Soot]] which results in increased expression of CCDC87 mRNA (PMID 34911549)
- [Air Pollutants results in increased abundance of Ozone] which results in increased expression of CCDC87 mRNA (PMID 34911549)
- [Air Pollutants results in increased abundance of [Ozone co-treated with Soot]] which results in increased expression of CCDC89 mRNA (PMID 34911549)
- [Air Pollutants results in increased abundance of Ozone] which results in increased expression of CCDC89 mRNA (PMID 34911549)
- [Air Pollutants results in increased abundance of [Ozone co-treated with Soot]] which results in decreased expression of CCDC9 mRNA (PMID 34911549)
- [Air Pollutants results in increased abundance of [Ozone co-treated with Soot]] which results in increased expression of CCDC96 mRNA (PMID 34911549)
- [Air Pollutants results in increased abundance of Ozone] which results in increased expression of CCDC96 mRNA (PMID 34911549)
- [Air Pollutants results in increased abundance of Ozone] which results in increased expression of CCL11 mRNA (PMID 26203683)
- IL1R1 gene mutant form affects the reaction [Ozone results in increased expression of CCL11 protein] (PMID 17575079)
- LEP gene mutant form promotes the reaction [Ozone results in increased expression of CCL11 protein] (PMID 12794034)
- [LEP gene mutant form results in increased susceptibility to Ozone] which results in increased expression of CCL11 protein (PMID 27472835)
- LEPR gene mutant form promotes the reaction [Ozone results in increased expression of CCL11 protein] (PMID 16373670)
- SCGB1A1 protein affects the reaction [Ozone results in increased expression of CCL11 mRNA] (PMID 10027076)
- [Air Pollutants results in increased abundance of [Ozone co-treated with Soot]] which results in increased expression of CCL12 mRNA (PMID 34911549)
- [Air Pollutants results in increased abundance of Ozone] which results in increased expression of CCL12 mRNA (PMID 27106289)
- [Air Pollutants results in increased abundance of [Ozone co-treated with Soot]] which results in increased expression of CCL17 mRNA (PMID 34911549)
- [Air Pollutants results in increased abundance of Ozone] which results in increased expression of CCL17 mRNA (PMID 27106289)
- [NOTCH3 gene mutant form affects the susceptibility to Ozone] which results in increased expression of CCL17 mRNA (PMID 25658374)
- [NOTCH4 gene mutant form affects the susceptibility to Ozone] which affects the expression of CCL17 mRNA (PMID 25658374)
- [Acetaminophen co-treated with Ozone] results in increased expression of CCL2 mRNA (PMID 20123758)
- [Air Pollutants results in increased abundance of [Ozone co-treated with Soot]] which results in increased expression of CCL2 mRNA (PMID 34911549)
- [Air Pollutants results in increased abundance of Ozone] which affects the expression of CCL2 protein (PMID 22066571)
- [Air Pollutants results in increased abundance of Ozone] which results in increased expression of CCL2 mRNA (PMID 26203683, 27106289, 34911549)
- CPE gene mutant form promotes the reaction [Ozone results in increased expression of CCL2 protein] (PMID 16002559)
- Docosahexaenoic Acids metabolite inhibits the reaction [Ozone results in increased expression of CCL2 mRNA] (PMID 29471542)
- Endotoxins promotes the reaction [Ozone results in increased expression of CCL2 mRNA] (PMID 12217210)
- [NOTCH3 gene mutant form affects the susceptibility to Ozone] which affects the expression of CCL2 mRNA (PMID 25658374)
- [Ozone co-treated with Acetaminophen] results in increased expression of CCL2 protein (PMID 20123758)
- [Ozone co-treated with Lipopolysaccharides] results in increased expression of CCL2 mRNA (PMID 38749002)
- Ozone inhibits the reaction [Acetaminophen results in increased expression of CCL2 mRNA] (PMID 20123758)
- pyrazolanthrone promotes the reaction [Ozone results in increased expression of CCL2 mRNA] (PMID 17460151)
- TNFRSF1A affects the reaction [[Air Pollutants results in increased abundance of Ozone] which affects the expression of CCL2 protein] (PMID 22066571)
- [Air Pollutants results in increased abundance of Ozone] which results in increased expression of CCL20 mRNA (PMID 24381131, 24823369, 27106289)
- IL13 protein affects the reaction [Ozone results in increased expression of CCL20 protein] (PMID 23434795)
- TNFRSF1B affects the reaction [Ozone results in increased expression of CCL20 protein] (PMID 23434795)
- TNFRSF1B promotes the reaction [[Air Pollutants results in increased abundance of Ozone] which results in increased expression of CCL20 mRNA] (PMID 24823369)
- [Air Pollutants results in increased abundance of [Ozone co-treated with Soot]] which results in decreased expression of CCL21A mRNA (PMID 34911549)
- [Air Pollutants results in increased abundance of Ozone] which results in decreased expression of CCL21A mRNA (PMID 34911549)
- [Air Pollutants results in increased abundance of Ozone] which results in increased expression of CCL21B mRNA (PMID 34911549)
- [Air Pollutants results in increased abundance of [Ozone co-treated with Soot]] which results in decreased expression of CCL21D mRNA (PMID 34911549)
- [Air Pollutants results in increased abundance of Ozone] which results in decreased expression of CCL21D mRNA (PMID 34911549)
- [Air Pollutants results in increased abundance of [Ozone co-treated with Soot]] which results in increased expression of CCL22 mRNA (PMID 34911549)
- [Air Pollutants results in increased abundance of Ozone] which results in increased expression of CCL22 mRNA (PMID 27106289, 34911549)
- [MBL1 co-treated with MBL2] promotes the reaction [[Air Pollutants results in increased abundance of Ozone] which results in increased expression of CCL22 mRNA] (PMID 27106289)
- [NOTCH3 gene mutant form affects the susceptibility to Ozone] which affects the expression of CCL22 mRNA (PMID 25658374)
- Ozone inhibits the reaction [[[Industrial Waste results in increased abundance of Water Pollutants] which co-treated with naphthenic acid] results in decreased expression of CCL3 mRNA] (PMID 21940034)
- SCGB1A1 protein affects the reaction [Ozone results in increased expression of CCL3 mRNA] (PMID 10027076)
- IL1RL1 protein affects the reaction [[LEP gene mutant form results in increased susceptibility to Ozone] which results in increased expression of CCL4 protein] (PMID 27472835)
- [LEP gene mutant form results in increased susceptibility to Ozone] which results in increased expression of CCL4 protein (PMID 27472835)
- Ozone inhibits the reaction [[[Industrial Waste results in increased abundance of Water Pollutants] which co-treated with naphthenic acid] results in decreased expression of CCL4 mRNA] (PMID 21940034)
- [Air Pollutants results in increased abundance of [Ozone co-treated with Soot]] which results in decreased expression of CCL5 mRNA (PMID 34911549)
- [Air Pollutants results in increased abundance of Ozone] which results in decreased expression of CCL5 mRNA (PMID 34911549)
- [LEP gene mutant form results in increased susceptibility to Ozone] which results in increased expression of CCL5 protein (PMID 27472835)
- [Air Pollutants results in increased abundance of [Ozone co-treated with Soot]] which results in increased expression of CCL6 mRNA (PMID 34911549)
- [Air Pollutants results in increased abundance of Ozone] which results in increased expression of CCL6 mRNA (PMID 34911549)
- [Air Pollutants results in increased abundance of [Ozone co-treated with Soot]] which results in increased expression of CCL7 mRNA (PMID 34911549)
- [Air Pollutants results in increased abundance of Ozone] which results in increased expression of CCL7 mRNA (PMID 27106289, 34911549)
- CCL7 protein results in increased susceptibility to Ozone (PMID 11777981)
- [NOTCH3 gene mutant form affects the susceptibility to Ozone] which affects the expression of CCL7 mRNA (PMID 25658374)
- [NOTCH4 gene mutant form affects the susceptibility to Ozone] which affects the expression of CCL7 mRNA (PMID 25658374)
- [Air Pollutants results in increased abundance of Ozone] which results in increased expression of CCL8 mRNA (PMID 26203683)
- [Air Pollutants results in increased abundance of [Ozone co-treated with Soot]] which results in increased expression of CCN1 mRNA (PMID 34911549)
- [Air Pollutants results in increased abundance of Ozone] which results in increased expression of CCN1 mRNA (PMID 34911549)
- [Air Pollutants results in increased abundance of [Ozone co-treated with Soot]] which results in increased expression of CCN4 mRNA (PMID 34911549)
- [Air Pollutants results in increased abundance of Ozone] which results in increased expression of CCN4 mRNA (PMID 34911549)
- [Air Pollutants results in increased abundance of [Ozone co-treated with Soot]] which results in decreased expression of CCN5 mRNA (PMID 34911549)
- [Air Pollutants results in increased abundance of Ozone] which results in decreased expression of CCN5 mRNA (PMID 34911549)
